MNXR185397: protopanaxadiol 6-hydroxylase

Reaction: (20S)-protopanaxatriol + Flavin + H2O = (20S)-protopanaxadiol + Reduced flavin + O2
Not balanced or not checked.
Compounds:
- (20S)-protopanaxatriol (MNXM145876; chebi:75951), C30H52O4, charge 0, SMILES CC(C)=CCC[C@](C)(O)[C@H]1CC[C@]2(C)[C@@H]1[C@H](O)C[C@@H]1[C@@]3(C)CC[C@H](O)C(C)(C)[C@@H]3[C@@H](O)C[C@]12C
- Flavin (MNXM729101; seedM:cpd11630), C12H9N4O2*, charge 0, SMILES [*]N1C2=CC(C)=C(C)C=C2N=C2C(=O)NC(=O)N=C21
- H2O (WATER; mnx:WATER), H2O, charge 0, SMILES [H]O[H]
- (20S)-protopanaxadiol (MNXM727267; chebi:75950), C30H52O3, charge 0, SMILES CC(C)=CCC[C@](C)(O)[C@H]1CC[C@]2(C)[C@@H]1[C@H](O)C[C@@H]1[C@@]3(C)CC[C@H](O)C(C)(C)[C@@H]3CC[C@]12C
- Reduced flavin (MNXM728242; seedM:cpd21035), C12H11N4O2*, charge 0, SMILES [*]N1C2=CC(C)=C(C)C=C2NC2C(=O)NC(=O)N=C21
- O2 (MNXM735438; chebi:15379), O2, charge 0, SMILES O=O
EC numbers: 1.14.14.121 (protopanaxadiol 6-hydroxylase)

The same reaction in each source database:
- ModelSEED rxn43830: O2 + Reduced flavin + Protopanaxadiol = H2O + H+ + Flavin + Protopanaxatriol
